Pathway: molybdopterin biosynthesis
Organism: Shewanella sp. (strain MR-7)

Class: Cofactor biosynthesis

Member: Cyclic pyranopterin monophosphate synthase, gene moaC (Shewmr7_3747), UniProt Q0HQ78, EC 4.6.1.17
  (8S)-3',8-cyclo-7,8-dihydroguanosine 5'-triphosphate = cyclic pyranopterin phosphate + diphosphate [RHEA:49580]
  Function: Catalyzes the conversion of (8S)-3',8-cyclo-7,8-dihydroguanosine 5'-triphosphate to cyclic pyranopterin monophosphate (cPMP).
  Evidence for the pathway: by sequence model
